Cryptococcosis
KEGG disease H00364
Category: Fungal infectious disease

Cryptococcus is a pathogenic yeast that causes opportunistic infection, especially in the immunocompromised patient. It mainly infects the central nervous system and causes meningitis. Cryptococcal lung disease is also an important clinical outcome, leading to severe pneumonia with respiratory failure.

Pathogens
Cryptococcus neoformans
Cryptococcus gattii

Drugs
Amphotericin B
Fluconazole
Flucytosine

Classification
Human diseases in ICD-11 classification > 01 Certain infectious or parasitic diseases > Mycoses > 1F27  Cryptococcosis
Genome-based classification of infectious diseases > Fungal infections (mycosis) > Infections caused by basidiomycetes
Infectious diseases by law in Japan [br08406.html]

Cross-references
ICD-11: 1F27
MeSH: D003453
MedlinePlus: 001328

References
Desalermos A et al. Update on the epidemiology and management of cryptococcal meningitis. Expert Opin Pharmacother 13:783-9 (2012) doi:10.1517/14656566.2012.658773
Shirley RM and Baddley JW. Cryptococcal lung disease. Curr Opin Pulm Med 15:254-60 (2009) doi:10.1097/MCP.0b013e328329268d
